Enzyme: isomaltulose synthase
EC 5.4.99.11
Class: Isomerases > Intramolecular transferases > Transferring other groups
Systematic name: sucrose glucosylmutase
Also called: isomaltulose synthetase; sucrose alpha-glucosyltransferase; trehalulose synthase

[Reaction]
  sucrose = 6-O-alpha-D-glucopyranosyl-D-fructofuranose

[Reactions in KEGG]
  Sucrose <=> Palatinose (R06217)
  Sucrose <=> Palatinose (R00810)

[Substrates]
  sucrose

[Products]
  6-O-alpha-D-glucopyranosyl-D-fructofuranose

[Comment]
  The enzyme simultaneously produces isomaltulose (6-O-alpha-D-glucopyranosyl-D-fructose) and smaller amounts of trehalulose (1-O-alpha-D-glucopyranosyl-beta-D-fructose) from sucrose.

[History]
  EC 5.4.99.11 created 1989 (EC 5.4.99.10 created 1984, incorporated 1992)

[References]
  Cheetham PS. The extraction and mechanism of a novel isomaltulose-synthesizing enzyme from Erwinia rhapontici. Biochem J 220:213-20 (1984) PMID:6743261
  Cheetham PSJ et al. The formation of isomaltulose by immobilized Erwinia rhapontici. Nature 299:628-631 (1982)
